SNORD113-1 (Homo sapiens): relations recorded in Comparative Toxicogenomics Database

SNORD113-1 is affected by benzo[a]pyrene [PMID 27901495]; cyclosporin A [PMID 27989131]; methylisothiazolinone [PMID 31629900].